Anthocyanin biosynthesis in Zea mays
Subsystem of Published model iRS1563, a genome-scale metabolic model of Zea mays. It holds 5 reactions and 10 genes.
The model file names no subsystems; reactions are grouped by the subsystem or pathway that their identifiers have in BiGG, VMH, KEGG or MetaCyc, so a group may be only a fragment of its pathway.

1. rxn07665 (R07875_c)
   UDP + H+ + Pelargonidin 3-O-(6-caffeoyl-beta-D-glucoside) 5-O-beta-D-glucoside → UDP-glucose + Pelargonidin 3-O-(6-caffeoyl-beta-D-glucoside)  (cytoplasm)
   Genes: LOC100285661 [GRMZM2G014136] or LOC100285661 [GRMZM2G014136] or LOC100382424 [GRMZM2G052389] or LOC100282107 [GRMZM2G002959] or LOC100382424 [GRMZM2G052389] or LOC103652794 [GRMZM2G099666]

2. UDP-glucose:anthocyanidin 3-O-D-glucosyltransferase (R06536_c)
   UDP-glucose + Delphinidin ⇌ UDP + Delphinidin 3-O-glucoside  (cytoplasm)
   Genes: GRMZM2G153390 and GRMZM2G144764 and LOC100194257 [GRMZM2G111164]

3. rxn07701 (R07911_c)
   UDP-glucose + Delphinidin 3-O-glucoside → UDP + H+ + Delphin  (cytoplasm)
   Genes: LOC100284607 [GRMZM2G044247]

4. rxn07664 (R07874_c)
   UDP-glucose + Pelargonidin 3-O-glucoside → UDP + H+ + Pelargonin  (cytoplasm)
   Genes: GRMZM2G062056

5. rxn07663 (R07873_c)
   CoA + Pelargonidin 3-O-(6-caffeoyl-beta-D-glucoside) → Caffeoyl-CoA + Pelargonidin 3-O-glucoside  (cytoplasm)
   Genes: GRMZM2G062029 or (GRMZM2G062029 and GRMZM2G062029)